Reaction: O-Phospho-L-serine + Sulfite <-> Phosphate + L-Cysteate (SABIO-RK)
KEGG Reaction: R09530
MetaNetX Reaction: MNXR112949
Rhea Reaction: 26487 26486 26488 26489
MetaCyc Reaction: RXN-11108

Methanosarcina acetivorans: cysteate synthase (EC 2.5.1.76), MA_3297 (Q8TKU7). Source: Convergent evolution of coenzyme M biosynthesis in the Methanosarcinales: cysteate synthase evolved from an ancestral threonine synthase (PMID 19761441).
  Sulfite + O-Phospho-L-serine => Phosphate + L-Cysteate; rate law Michaelis-Menten; recombinant; pH 7, 37 °C; concentration(O-Phospho-L-serine) 0 to 0.01 M, Km(O-Phospho-L-serine) 0.00043 ± 9e-05 M, concentration(unknown compound) 0.01 mg/ml, concentration(Sulfite) 0.005 M, kcat 0.1483 ± 0.008333 s^-1
  Sulfite + O-Phospho-L-serine => L-Cysteate + Phosphate; rate law Michaelis-Menten; recombinant; pH 7, 37 °C; concentration(Sulfite) 0 to 0.005 M, concentration(unknown compound) 0.01 mg/ml, Km(Sulfite) 5.1e-05 ± 1e-05 M, concentration(O-Phospho-L-serine) 0.005 M, kcat 0.1833 ± 0.008 s^-1
  Sulfite + O-Phospho-L-serine => Phosphate + L-Cysteate; inhibited by L-Serine
  Sulfite + O-Phospho-L-serine => L-Cysteate + Phosphate
  O-Phospho-L-serine + Sulfite => L-Cysteate + Phosphate; inhibited by L-Aspartate
  Sulfite + O-Phospho-L-serine => L-Cysteate + Phosphate; inhibited by 2-Amino-4-phosphonobutyrate
  Sulfite + O-Phospho-L-serine => Phosphate + L-Cysteate; inhibited by 2-Amino-3-phosphonopropanoate